CARD11: pathway-derived functional interactions
Reactome functional interaction network. Organism: Homo sapiens.

- CARD11 acts on [activation, catalysis, same complex, shared input] CHUK, IKBKB, IKBKG.
- CARD11 acts on [catalysis, shared input] UBE2N, UBE2V1.
- CARD11 acts on and is inhibited (-) by [activation, inhibition] GAB2.
- CARD11 is acted on by [catalysis, same complex, shared input] MAP3K7, PRKCQ, TAB2.
- CARD11 is acted on by [catalysis] PRKCB, RIPK2.
- CARD11 is functionally linked, without direction, to [same complex, same reaction, shared input] TRAF6.
- CARD11 is functionally linked, without direction, to [same complex, shared input] BCL10, MALT1, PDPK1.
- CARD11 is functionally linked, without direction, to [same reaction] AKT1.